Glyoxylate and dicarboxylate metabolism in Kluyveromyces lactis NRRL Y-1140
Subsystem of OptFlux repository model iOD907, a genome-scale metabolic model of Kluyveromyces lactis NRRL Y-1140. It holds 5 reactions and 3 genes.

1. R03146 C3 (Formate+2Ferricytochromec=>CO2+2Ferrocytochromec), EC 1.2.2.1
   C00058 Formate + 2 C00125_Ferricytochrome c_C42H44FeN8O8S2R4 => C00011 CO2 + 2 C00126_Ferrocytochrome c_C42H44FeN8O8S2R4  (mitochondrial)

2. R03128 C3 (Dihydroxyfumarate<=>2-Hydroxy-3-oxosuccinate)
   C00975 Dihydroxyfumarate <=> C03459 2-Hydroxy-3-oxosuccinate  (cytoplasmic)

3. R00477 C3 (3-Oxalomalate<=>Oxaloacetate+Glyoxylate), EC 4.1.3.13
   C01990 3-Oxalomalate <=> C00036 Oxaloacetate + C00048 Glyoxylate  (cytoplasmic)

4. R00009 C3 (2Hydrogenperoxide=>Oxygen+2H2O), EC 1.11.1.6
   2 C00027_Hydrogen peroxide_H2O2 => 2 C00001 H2O + C00007 Oxygen  (cytoplasmic)
   Genes: CTT1_KLULA_KLLA0D14685g or CTA1_KLULA_KLLA0D11660g

5. R00479 C3 (Isocitrate=>Succinate+Glyoxylate), EC 4.1.3.1
   C00311 Isocitrate => C00048 Glyoxylate + C00042 Succinate  (cytoplasmic)
   Genes: ICL1_KLLA0C08107g

Genes: CTT1_KLULA_KLLA0D14685g, CTA1_KLULA_KLLA0D11660g, ICL1_KLLA0C08107g